Curated chemical-gene interactions, Comparative Toxicogenomics Database
Organism: Rattus norvegicus

The compound results in increased expression of mRNA:
- Bdnf, Cdnf, Il10, Il6, Ntf4 (PMID 29425760)

The compound results in increased expression of protein:
- Mrc1, Slc1a3 (PMID 29425760)

Interactions in context:
- the compound promotes the reaction [Excitatory Amino Acid Agonists results in increased expression of ARG1 mRNA] (PMID 29425760)
- the compound inhibits the reaction [Excitatory Amino Acid Agonists results in decreased expression of BDNF mRNA] (PMID 29425760)
- the compound inhibits the reaction [Excitatory Amino Acid Agonists results in increased expression of CASP3 protein modified form] (PMID 29425760)
- the compound promotes the reaction [Excitatory Amino Acid Agonists results in increased expression of GDNF mRNA] (PMID 29425760)
- [the compound co-treated with Excitatory Amino Acid Agonists] results in increased expression of GLUL protein (PMID 29425760)
- the compound promotes the reaction [Excitatory Amino Acid Agonists results in increased expression of IL10 mRNA] (PMID 29425760)
- the compound inhibits the reaction [Excitatory Amino Acid Agonists results in increased expression of IL1B mRNA] (PMID 29425760)
- the compound inhibits the reaction [Excitatory Amino Acid Agonists results in increased expression of IL6 mRNA] (PMID 29425760)
- the compound inhibits the reaction [Excitatory Amino Acid Agonists results in increased expression of ITGAM protein] (PMID 29425760)
- [the compound co-treated with Excitatory Amino Acid Agonists] results in increased expression of NGF mRNA (PMID 29425760)
- [the compound co-treated with Excitatory Amino Acid Agonists] results in increased expression of NTF4 mRNA (PMID 29425760)
- the compound inhibits the reaction [Excitatory Amino Acid Agonists results in decreased expression of SLC1A3 protein] (PMID 29425760)
- the compound inhibits the reaction [Excitatory Amino Acid Agonists results in increased expression of TNF mRNA] (PMID 29425760)

Effects on cell and tissue processes:
- 1,3-bis(4-hydroxyphenyl)-4-methyl-5-(4-(2-piperidinylethoxy)phenol)-1H-pyrazole inhibits the reaction [the compound results in increased generation of neurons], in Cerebral Cortex, Neural Stem Cells (PMID 29425760)
- 4-(2-phenyl-5,7-bis(trifluoromethyl)pyrazolo(1,5-a)pyrimidin-3-yl)phenol inhibits the reaction [the compound results in increased generation of neurons], in Cerebral Cortex, Neural Stem Cells (PMID 29425760)
- the compound results in increased generation of neurons, in Cerebral Cortex, Neural Stem Cells (PMID 29425760)
- the compound inhibits the reaction [Excitatory Amino Acid Agonists results in increased positive regulation of neuron apoptotic process], in Cerebral Cortex, Neural Stem Cells, Cells, Cultured (PMID 29425760)

Compound: agathisflavone (MeSH C079168)
